MNXR206489: reaction in the MetaNetX namespace

Reaction: ubiquinone-8 [side 1] + H(+) [side 1] + ADP [side 1] + phosphate [side 1] = ubiquinone-8 [side 2] + ATP [side 1] + H2O [side 1]
Mass and charge balanced. Transport between compartments.
Compounds:
- ubiquinone-8 (MNXM1368798; chebi:61683), C49H74O4, charge 0, SMILES COC1=C(OC)C(=O)C(C/C=C(\C)CC/C=C(\C)CC/C=C(\C)CC/C=C(\C)CC/C=C(\C)CC/C=C(\C)CC/C=C(\C)CCC=C(C)C)=C(C)C1=O
- H(+) (MNXM1; mnx:PROTON), H, charge 1, SMILES [H+]
- ADP (MNXM40333; chebi:456216), C10H12N5O10P2, charge -3, SMILES NC1=NC=NC2=C1N=CN2[C@@H]1O[C@H](COP(=O)([O-])OP(=O)([O-])[O-])[C@@H](O)[C@H]1O
- phosphate (MNXM9; chebi:43474), HO4P, charge -2, SMILES [H]OP(=O)([O-])[O-]
- ATP (MNXM3; chebi:30616), C10H12N5O13P3, charge -4, SMILES NC1=NC=NC2=C1N=CN2[C@@H]1O[C@H](COP(=O)([O-])OP(=O)([O-])OP(=O)([O-])[O-])[C@@H](O)[C@H]1O
- H2O (WATER; mnx:WATER), H2O, charge 0, SMILES [H]O[H]

The same reaction in each source database:
- VMH Q8abc: Water [cytosol] + ATP [cytosol] + Ubiquinone-8 [extracellular] => h [cytosol] + ADP [cytosol] + hydrogenphosphate [cytosol] + Ubiquinone-8 [cytosol]
- VMH Q8abcpp: Water [cytosol] + ATP [cytosol] + Ubiquinone-8 [periplasm] => h [cytosol] + ADP [cytosol] + hydrogenphosphate [cytosol] + Ubiquinone-8 [cytosol]
